Pathway: glycogen biosynthesis
Organism: Rhodococcus opacus (strain B4)

Class: Glycan biosynthesis

Member: Glucose-1-phosphate adenylyltransferase, gene glgC (ROP_60350), UniProt C1AZL1, EC 2.7.7.27
  alpha-D-glucose 1-phosphate + ATP + H(+) = ADP-alpha-D-glucose + diphosphate [RHEA:12120]
  Evidence for the pathway: by sequence model
